Organism: Homo sapiens

Regulation collected from pathway and interaction resources:
1. BLK (Tyrosine-protein kinase Blk) activates [this complex] [SIGNOR; PMID 32323266]
2. FYN (Tyrosine-protein kinase Fyn) activates [this complex] [SIGNOR; PMID 32323266]
3. LYN (Tyrosine-protein kinase Lyn) activates [this complex] [SIGNOR; PMID 32323266]

Intercellular roles and location: plasma membrane

Target: CD79A+CD79B+P0DOX6+P0DOX7
Identifier: complex of P0DOX6_P0DOX7_P11912_P40259